MNXR166142: superoxide reductase

Reaction: reduced [rubredoxin] + superoxide = oxidized [rubredoxin] + H2O2
Not balanced or not checked.
EC numbers: 1.15.1.2 (superoxide reductase)

The same reaction in each source database:
- Rhea 21324: reduced [rubredoxin] + superoxide + 2 H(+) = oxidized [rubredoxin] + H2O2
